# AT5G04270, DHHC-type zinc finger family protein (Arabidopsis thaliana)

Lipid-related gene in the LIPID MAPS Proteome Database (LMP011030). Gene ID 830306. UniProt Q500Z2.

Synonyms: T19N18.6
Alternate names: DHHC-type zinc finger family protein
EC Number: 2.3.1.225
Catalytic Activity: Palmitoyl-CoA + [protein]-L-cysteine = [protein]-S-palmitoyl-L-cysteine + CoA.
Function: Palmitoyl acyltransferase. {ECO:0000250}.
Similarity: Belongs to the DHHC palmitoyltransferase family. {ECO:0000305}.
Similarity: Contains 1 DHHC-type zinc finger. {ECO:0000255 PROSITE-ProRule:PRU00067}.
Subcellular Location: Endoplasmic reticulum membrane {ECO:0000305}; Multi-pass membrane protein {ECO:0000305}. Cytoplasmic vesicle membrane {ECO:0000305}; Multi-pass membrane protein {ECO:0000305}.
GO function: protein-cysteine S-palmitoyltransferase activity (IEA); zinc ion binding (IEA)
GO component: cytoplasmic vesicle (IEA); endoplasmic reticulum (IEA); integral component of membrane (IEA)
Domains: Zinc finger, DHHC-type, palmitoyltransferase